rho to rpmE operon
Bacillus subtilis 168, SubtiWiki

Genes in order:
1. rho (BSU_37080): transcriptional termination protein
2. rpmE (BSU_37070): ribosomal protein L31 (bL31)

Sigma factor: sigA, sigF
